Pathway figure: Breast cancer pathway(red, up-regulated)
Paper: Driver pattern identification over the gene co-expression of drug response in ovarian cancer by integrating high throughput genomics data. Xinguo Lu, et al. Sci Rep. 2017;7:16188. PMC5700962, F9
Possible Homo sapiens genes, matched automatically to the figure's text: PTEN, SHE, EGFR, CDK4, KIT, HEY, APC

Caption: Breast cancer pathway(red, up-regulated). MED1, MED16, MED24 and MYC are enriched in this pathway.
